SynGO synapse annotation of Itga3
Organism: Mus musculus
Type: Gene Ontology causal activity model
Rationale: Fig.2: "Altered localisation of AZ proteins and in the organisation of basal lamina at integrin-α3-mutant NMJs during early development." Fig.3: "Aberrant localisation of AZ proteins in NMJs of adult integrin-α3+/- mice" Fig.6: "Synaptic degeneration and upregulated autophagy in NMJs of adult integrin-α3+/- mice" Fig.7: "Nerve terminal detachment in integrin-α3+/- NMJs" - "Integrin-α3 is required for the connection of motoneurons to the muscle fibre". Experimental description: "Integrin-α3-knockout mice"
Gene products: Itga3

Annotated activities:
1. activity of Itga3 [confocal microscopy, electron microscopy, knockout: PMID 28386022]
   part of: synaptic membrane adhesion (occurs in neuromuscular junction) [PMID 28386022]